Comparison of the transcriptome in circulating leukocytes in early lactation between primiparous and multiparous cows provides evidence for age-related changes
Comparison of the transcriptome in circulating leukocytes in early lactation between primiparous and multiparous cows provides evidence for age-related changes. Laura Buggiotti, et al. BMC Genomics. 2021;22:693. PMC8466696, F3

David functional annotation Cluster 4 contained many genes (shown in blue) in the Glycolysis/Gluconeogenesis KEGG pathway which were more highly expressed in MP > 3 vs PP cows (figure drawn by the authors). This would potentially maximise the use of glucose as a precursor of acetyl CoA for use in the TCA cycle

Text mining of the figure suggests these Homo sapiens genes: G6PC3, PGM2, ADPGK, HK1, PFKM, GALM, ALDOC, GAPDH, PGK1, PGAM1, ACSS1, PCK1, ALDH1B1, ALDH3A1, PKM, LDHA
Text mining of the figure suggests these Mus musculus genes: G6pc3, Pgm2, Adpgk, Hk1, Pfkm, Galm, Aldoc, Gapdh, Pgk1, Pgam1, Acss1, Pck1, Aldh1b1, Aldh3a1, Pkm, Ldha
